Magnesium sulfate hepahydrate (cpd30713) in ModelSEED biochemistry

Synonyms: MgSO4-7H2O

Formed in:
- Magnesium sulfate hepahydrate [inside] <=> Magnesium sulfate hepahydrate [outside] (rxn39163)